Caption: Tumorigenesis in the adrenal cortex, like in other endocrine (i.e. pituitary) and non-endocrine tissues (i.e. colon) is subject to a multi-step process, although not all steps are detected in pathologic specimens, nor it is necessary for all steps to occur in all cell types. Both adenoma and cancer can form without first going through hyperplastic and adenomatous, respectively, transformation; the cAMP-signaling pathway leads to hyperplasias1, 2; IGF-II overexpression (and that of other growth factors) is associated with adenomas and cancer; defects of cell cycle genes (TP53, CHEK2) are the hallmark of both sporadic and familial adrenal cancer8, but large benign adenomas can also harbor somatic TP53 mutations9. If the first “hit” is in TP53, such as is the case in LFS, cancer forms without need for any precursor steps; if, on the other hand, the first defect is in a gene of the cAMP-signaling pathway (as in CNC or MAS), the most likely outcome is hyperplasia and adenomas, which only rarely (if ever) progress to cancer. In support of this hypothesis, we and others reported somatic Wnt-signaling pathway abnormalities in adenomas formed in the context of hyperplasias3, 10-12; somatic PRKAR1A mutations also occur in sporadic adenomas that behave like those in CNC. Finally, chromosomal abnormalities are common in all ADTs and their complexity progresses with the severity of the pathology13, 14Abbreviations: APC = Familial polyposis coli; CNC = Carney complex; CAH = congenital adrenal hyperplasia; LFS = Li-Fraumeni syndrome; LFSv = LFS variant (TP53, CHEK2 “mild” mutations); MAS =M cCune-Albright syndrome; MEN 1 = menin - multiple endocrine neoplasia 1; PKA = protein kinase A.
Paper: NEW GENES AND/OR MOLECULAR PATHWAYS ASSOCIATED WITH ADRENAL HYPERPLASIAS AND RELATED ADRENOCORTICAL TUMORS. Constantine A, Stratakis. Mol Cell Endocrinol. ;300(1-2):152-157. PMC2668239, F1
Pathway figure: Tumorigenesis in the adrenal cortex
